MNXR113747: reaction in the MetaNetX namespace

Reaction: terpendole E (MNXM1100324) = terpendole G (MNXM1100342)
Not balanced or not checked.
Compounds:
- terpendole E (MNXM1100324; chebi:138863), C28H39NO3, charge 0, SMILES CC(C)(O)[C@@H]1C[C@@H](O)[C@]2(C)[C@H](CC[C@@]3(C)[C@H]2CC[C@H]2CC4=C(NC5=CC=CC=C54)[C@@]23C)O1
- terpendole G (MNXM1100342; chebi:144401), C28H37NO4, charge 0, SMILES CC(C)(O)[C@@H]1C[C@@H](O)[C@]2(C=O)[C@H](CC[C@@]3(C)[C@H]2CC[C@H]2CC4=C(NC5=CC=CC=C54)[C@@]23C)O1

The same reaction in each source database:
- KEGG R10405: Terpendole E <=> Terpendole G
- ModelSEED rxn40212: Terpendole E = Terpendole G
